Target: hsa-miR-483-5p
Organism: Homo sapiens
Identifier: MIMAT0004761

Regulation collected from pathway and interaction resources:
- USF1 (Upstream stimulatory factor 1) induces transcription of hsa-miR-483-5p [TransmiR; PMID 27693430]